Cephaloglycin
Oryctolagus cuniculus, Comparative Toxicogenomics Database, MeSH D002507

Cephaloglycin results in decreased activity of protein:
- GPX3 (PMID 9851889)
